C1EIP as an activator of ENO1 to promote chicken PGC formation via inhibition of the Notch signaling pathway
C1EIP Functions as an Activator of ENO1 to Promote Chicken PGCs Formation via Inhibition of the Notch Signaling Pathway. Kai Jin, et al. Front Genet. 2020;11:751. PMC7396672, F6

Schematic diagram of C1EIP as an activator of ENO1 to promote chicken PGC formation via inhibition of the Notch signaling pathway.

Candidate Homo sapiens genes, from OCR of the figure and alias matching: STAT3, ENO1, SOX2, DAZL, DAZ1
Candidate Mus musculus genes, from OCR of the figure and alias matching: Stat3, Eno1, Sox2, Dazl
